MNXR150317: S-adenosyl-L-methionine:amine N-methyltransferase

Reaction: bufotenin + S-adenosyl-L-homocysteine + H(+) = S-adenosyl-L-methionine + N-methylserotonin
Mass and charge balanced.
Compounds:
- bufotenin (MNXM10835; chebi:3210), C12H16N2O, charge 0, SMILES CN(C)CCC1=CNC2=C1C=C(O)C=C2
- S-adenosyl-L-homocysteine (MNXM1102167; chebi:57856), C14H20N6O5S, charge 0, SMILES NC1=NC=NC2=C1N=CN2[C@@H]1O[C@H](CSCC[C@H]([NH3+])C(=O)[O-])[C@@H](O)[C@H]1O
- H(+) (MNXM1; mnx:PROTON), H, charge 1, SMILES [H+]
- S-adenosyl-L-methionine (MNXM1363767; chebi:59789), C15H23N6O5S, charge 1, SMILES C[S+](CC[C@H]([NH3+])C(=O)[O-])C[C@H]1O[C@@H](N2C=NC3=C2N=CN=C3N)[C@H](O)[C@@H]1O
- N-methylserotonin (MNXM739020; chebi:48294), C11H14N2O, charge 0, SMILES CNCCC1=CNC2=C1C=C(O)C=C2
EC numbers: 2.1.1.49 (amine N-methyltransferase)

The same reaction in each source database:
- KEGG R08537 (S-adenosyl-L-methionine:amine N-methyltransferase): S-Adenosyl-L-methionine + N-Methylserotonin <=> S-Adenosyl-L-homocysteine + Bufotenine
- ModelSEED rxn12178 (S-Adenosyl-L-methionine:amine N-methyltransferase; R08537): S-Adenosyl-L-methionine + N-Methylserotonin = S-Adenosyl-homocysteine + H+ + Bufotenin
- VMH HMR_4556: S-Adenosyl-L-methionine + N-Methylserotonin => 2 h + S-Adenosyl-L-homocysteine + Bufotenine
